Regulated entity: S100A2
Type: protein
Organism: Homo sapiens
Identifier: P29034
Protein name: Protein S100-A2

Curated causal relations that act on it:
STUB1 (E3 ubiquitin-protein ligase CHIP) destabilizes S100A2 by polyubiquitination.
  Evidence (PMID 23344957; in vitro): S100 protein itself is ubiquitinated by CHIP in a Ca2+-dependent manner.Ubiquitylated S100 proteins are shown as (Ub)n-S100A2 and (Ub)n-S100P. The association of the S100 proteins with CHIP provides a Ca2+-dependent regulatory mechanism for the ubiquitination and degradation of intracellular proteins by the CHIP-proteasome pathway.